Possible Homo sapiens genes, matched automatically to the figure's text: CTSF, EOMES, GLS, NUDCD3, DCP1B, PMPCA, RTKN, CTSW, DAG1, DMAP1, DUSP2, COPS6, KCNE4, NKG7, PDZD4, RBM4B, TMEM101, PCNT, WDR54, GNGT2, CDCA4, B3GAT1, GZMH, PTRH1, PLEKHF1, NVL, COPS7B, ZDHHC14, C1QTNF6, ZNF76, RAB11FIP5, CALM3, SYNJ2, ATXN10, TSEN54, PVRIG, COG4, CACNA2D2, SLAMF6, CCDC107, ZAP70, INA, GNAS, BID

Caption: Protein interactions associated with signaling pathways enriched in diabetes mellitus-associated coronary heart disease. (A) Network diagram of protein-protein-KEGG pathway related to DMCAD. The ellipse for the module gene. The round rectangle for the KEGG pathway. The color of gene nodes represents MM, and the color at the edge of gene nodes represents modules. (B) CALM3, ZAP70, GNGT2, CACNA2D2, CTSF, and CTSW-related KEGG pathways. DMCHD, diabetes mellitus-induced coronary heart disease. DRAG, DM-related atherogenesis gene. MM, module membership.
Paper: Comprehensive Identification of Key Genes Involved in Development of Diabetes Mellitus-Related Atherogenesis Using Weighted Gene Correlation Network Analysis. Qi Huang, et al. Front Cardiovasc Med. 2020;7:580573. PMC7655645, Figure 3
Pathway figure: Protein interactions associated with signaling pathways enriched in diabetes mellitus-associated coronary heart disease
